Caption: Possible pathway of activation of the store-operated calcium channels with different reversal potentials in SKN- SH Htt138Q-1exon STIM1 (-) cells. In this scheme, it is shown that activation of all types of store-operated channels could be observed under conditions of a large quantity of the STIM1 protein, resulting in average I-V curves of these currents with a medium reversal potential (A). Suppression of the STIM1 protein could lead to preferential activation of one type of store-operated channels with a high (B) or low (C) reversal potential. It also could lead to activation of an equal quantity of both channels with low and high reversal potentials (D). Channels with a high reversal potential are represented by blue ovals and a blue line on the plot. Channels with a low reversal potential are represented by red rectangles and a red line on the plot. Activation of both channel types is shown as black lines on the plots. Reversal potentials are shown by dotted lines of the corresponding colors
Paper: STIM1 Protein Activates Store-Operated Calcium Channels in Cellular Model of Huntington’s Disease. V. A. Vigont, et al. Acta Naturae. 2014 Oct-Dec;6(4):40-47. PMC4273090, F4
Pathway figure: Possible pathway of activation of the store-operated calcium channels with different reversal potentials in SKN- SH Htt138Q-1exon STIM1 (-) cells
